Olfr1450 (MGI:MGI:3031284)
GO-CAM causal activity model. Organism: Mus musculus.

Annotated activities:
- Or5b98 acts causally upstream of or within sensory perception of smell [sequence alignment: PMID 14611657]
- Or5b98 acts causally upstream of or within G protein-coupled receptor signaling pathway [sequence alignment: PMID 14611657]
- Or5b98 has olfactory receptor activity [sequence alignment: PMID 14611657]
Other statements:
- Or5b98 (located in membrane) [sequence alignment: PMID 14611657]